One subsystem of OptFlux repository model iLC915, a genome-scale metabolic model of Komagataella phaffii GS115: 10 reactions and 6 genes.

1. Homoisocitrate hydro-lyase
   Homoisocitrate_C7H10O7 <-> H2O_H2O + Homo-cis-aconitate_C7H8O6  (mitochondria)
   Genes: PAS_chr4_0795

2. 2-Hydroxybutane-1,2,4-tricarboxylate hydro-lyase
   Homocitrate_C7H10O7 <-> H2O_H2O + Homo-cis-aconitate_C7H8O6  (mitochondria)
   Genes: PAS_chr4_0795

3. L-2-Aminoadipate-6-semialdehyde:NAD(P)+ 6-oxidoreductase
   NADH_C21H29N7O14P2 + alpha-Aminoadipoyl-S-acyl enzyme_C6H10NO3SR + H+_H -> NAD+_C21H28N7O14P2 + Holo-Lys2_HSR + L-2-Aminoadipate 6-semialdehyde_C6H11NO3  (cytoplasm)
   Genes: PAS_chr1-4_0153

4. (1R,2S)-1-hydroxybutane-1,2,4-tricarboxylate:NAD+ oxidoreductase
   NAD+_C21H28N7O14P2 + Homoisocitrate_C7H10O7 <-> NADH_C21H29N7O14P2 + Oxaloglutarate_C7H8O7 + H+_H  (cytoplasm)
   Genes: PAS_chr2-2_0168

5. N6-(L-1,3-Dicarboxypropyl)-L-lysine:NAD+ oxidoreductase
   NAD+_C21H28N7O14P2 + H2O_H2O + N6-(L-1,3-Dicarboxypropyl)-L-lysine_C11H20N2O6 <-> 2-Oxoglutarate_C5H6O5 + NADH_C21H29N7O14P2 + L-Lysine_C6H14N2O2 + H+_H  (cytoplasm)
   Genes: PAS_chr1-1_0447

6. L-2-aminoadipate:2-oxoglutarate aminotransferase
   2-Oxoadipate_C6H8O5 + L-Glutamate_C5H9NO4 <-> 2-Oxoglutarate_C5H6O5 + L-2-Aminoadipate_C6H11NO4  (cytoplasm)
   Genes: PAS_chr1-4_0608

7. L-2-Aminoadipate-6-semialdehyde:NAD+ 6-oxidoreductase
   L-2-Aminoadipate_C6H11NO4 + ATP_C10H16N5O13P3 -> L-2-Aminoadipate adenylate_C16H23N6O10P + Diphosphate_P2H4O7  (cytoplasm)
   Genes: PAS_chr1-4_0153

8. L-2-Aminoadipate-6-semialdehyde:NAD(P)+ 6-oxidoreductase
   L-2-Aminoadipate adenylate_C16H23N6O10P + Holo-Lys2_HSR -> alpha-Aminoadipoyl-S-acyl enzyme_C6H10NO3SR + AMP_C10H14N5O7P  (cytoplasm)
   Genes: PAS_chr1-4_0153

9. N6-(L-1,3-Dicarboxypropyl)-L-lysine:NADP+ oxidoreductase
   L-2-Aminoadipate 6-semialdehyde_C6H11NO3 + L-Glutamate_C5H9NO4 + NADPH_C21H30N7O17P3 + H+_H <-> H2O_H2O + N6-(L-1,3-Dicarboxypropyl)-L-lysine_C11H20N2O6 + NADP+_C21H29N7O17P3  (cytoplasm)
   Genes: PAS_chr3_0528

10. (1R,2S)-1-hydroxybutane-1,2,4-tricarboxylate:NAD+ oxidoreductase
   Oxaloglutarate_C7H8O7 <-> 2-Oxoadipate_C6H8O5 + CO2_CO2  (cytoplasm)
   Genes: PAS_chr2-2_0168

Subsystem: Lysine biosynthesis